Clasp2 (MGI:MGI:1923749)
Organism: Mus musculus
Type: Gene Ontology causal activity model

Annotated activities:
- Clasp2 has microtubule binding [direct assay: PMID 11290329]
- Clasp2 acts causally upstream of or within negative regulation of microtubule depolymerization [direct assay, mutant phenotype: PMID 11290329, PMID 17113391]
- Clasp2 acts causally upstream of or within cell migration (results in movement of fibroblast) [mutant phenotype: PMID 17113391]
- Clasp2 acts causally upstream of or within establishment or maintenance of cell polarity (occurs in fibroblast) [mutant phenotype: PMID 17113391]
- Clasp2 has protein binding; input Clip2 [physical interaction: PMID 11290329]
- Clasp2 has protein binding; input Ccdc88a [physical interaction: PMID 24211587]
- Clasp2 has protein binding; input Clip1 [physical interaction: PMID 11290329]
Other statements:
- Clasp2 (located in Golgi apparatus) [direct assay: PMID 11290329]
- Clasp2 (located in cell cortex) [sequence orthology: GO_REF:0000008]
- Clasp2 (located in cell leading edge (part of neuron)) [direct assay: PMID 24211587]
- Clasp2 (located in microtubule cytoskeleton (part of fibroblast)) [direct assay: PMID 17113391]
- Clasp2 (located in microtubule cytoskeleton) [direct assay: PMID 11290329]